Possible Homo sapiens genes, matched automatically to the figure's text: LTA, PLA2G1B, PLA2G2A, PLA2G6, PLA2G3, PLA2G5, PLA2G7, PLA2G10, PLA2G12A, PLA2G12B, PLA2G2C, PLA2G2D, PLA2G2E, PLA2G2F, PLA2G4A, PLA2G4C, PLA2G4D, ALOX5, ALOX5AP, LTB4R, GPR17, CYSLTR2

Caption: The leukotriene biosynthesis and signaling pathway. Leukotrienes derive from arachidonic acid, which is cleaved from membrane phospholipids by phospholipase A2 (PLA2) and further processed by the key enzyme 5-lipoxygenase (5-Lox) and its activator, 5-lipoxygenase activating protein (FLAP). The intermediate product 5-hydroperoxyeicosatetraenoic acid (5-HPETE) gives rise to leukotriene A4 (LTA4), which is further converted to leukotriene B4 (LTB4) by leukotriene A4 hydrolase (LTA4H) or to the cysteinyl leukotrienes leukotriene C4, D4 and E4 (LTC4, LTD4 and LTE4) by leukotriene C4 synthase (LTC4S). Leukotrienes evoke inflammatory responses by binding with different affinities to specific receptors on target cells. These include the leukotriene B4 receptor (BLTR), the G-protein-coupled receptor 17 (GPR17), the cysteinyl leukotriene receptor 1 (CysLT1R) and cysteinyl leukotriene receptor 2 (CysLT2R). Created with BioRender.com (last accessed on 4 November 2021).
Paper: Leukotriene Signaling as a Target in α-Synucleinopathies. Katharina Strempfl, et al. Biomolecules. 2022 Mar;12(3):346. PMC8944962, F3
Pathway figure: Leukotriene Signaling as a Target in Alpha-Synucleinopathies
